rhto: Valine, leucine and isoleucine degradation
Organism: Rhodotorula toruloides
50 reactions and 28 genes.

1. 2-oxo-4-methyl-3-carboxypentanoate decarboxylation, EC 2.6.1.42
   (2S)-2-isopropyl-3-oxosuccinate + H+ => 4-methyl-2-oxopentanoate + CO2  (cytoplasm)
   Genes: RHTO_05760 or RHTO_08045
   Note: Included by getModelFromHomology

2. leucine transaminase, EC 2.6.1.42
   2-oxoglutarate + L-leucine <=> 4-methyl-2-oxopentanoate + L-glutamate  (cytoplasm)
   Genes: RHTO_05760 or RHTO_08045
   Note: Included by getModelFromHomology

3. isoleucine transaminase, EC 2.6.1.42
   2-oxoglutarate + L-isoleucine <=> (S)-3-methyl-2-oxopentanoate + L-glutamate  (cytoplasm)
   Genes: RHTO_05760 or RHTO_08045
   Note: Included by getModelFromHomology

4. valine transaminase, EC 2.6.1.42
   2-oxoglutarate + L-valine <=> 3-methyl-2-oxobutanoate + L-glutamate  (cytoplasm)
   Genes: RHTO_05760 or RHTO_08045
   Note: Included by getModelFromHomology

5. 2-oxo-4-methyl-3-carboxypentanoate decarboxylation, EC 2.6.1.42
   (2S)-2-isopropyl-3-oxosuccinate + H+ => 4-methyl-2-oxopentanoate + CO2  (mitochondrion)
   Genes: RHTO_05760 or RHTO_08045
   Note: Included by getModelFromHomology

6. leucine transaminase, EC 2.6.1.42
   2-oxoglutarate + L-leucine <=> 4-methyl-2-oxopentanoate + L-glutamate  (mitochondrion)
   Genes: RHTO_05760 or RHTO_08045
   Note: Included by getModelFromHomology

7. isoleucine transaminase, EC 2.6.1.42
   2-oxoglutarate + L-isoleucine <=> (S)-3-methyl-2-oxopentanoate + L-glutamate  (mitochondrion)
   Genes: RHTO_05760 or RHTO_08045
   Note: Included by getModelFromHomology

8. valine transaminase, mitochondiral, EC 2.6.1.42
   2-oxoglutarate + L-valine <=> 3-methyl-2-oxobutanoate + L-glutamate  (mitochondrion)
   Genes: RHTO_05760 or RHTO_08045
   Note: Included by getModelFromHomology

9. 4-aminobutyrate transaminase, EC 2.6.1.19
   2-oxoglutarate + gamma-aminobutyrate => L-glutamate + succinic semialdehyde  (cytoplasm)
   Genes: RHTO_00202
   Note: Included by getModelFromHomology

10. acetyl-CoA C-acyltransferase (palmitoyl-CoA), EC 2.3.1.16
   3-oxooctadecanoyl-CoA + CoA => acetyl-CoA + palmitoyl-CoA  (peroxisome)
   Genes: RHTO_00300 or RHTO_02848 or RHTO_07118
   Note: Included by getModelFromHomology

11. acetyl-CoA C-acyltransferase (tetracosanoyl-CoA), EC 2.3.1.16
   3-oxohexacosanoyl-CoA + CoA => acetyl-CoA + tetracosanoyl-CoA  (peroxisome)
   Genes: RHTO_00300 or RHTO_02848 or RHTO_07118
   Note: Included by getModelFromHomology

12. acetyl-CoA C-acyltransferase (myristoyl-CoA), EC 2.3.1.16
   3-oxopalmitoyl-CoA + CoA => acetyl-CoA + myristoyl-CoA  (peroxisome)
   Genes: RHTO_00300 or RHTO_02848 or RHTO_07118
   Note: Included by getModelFromHomology

13. acetyl-CoA C-acetyltransferase, EC 2.3.1.9
   2 acetyl-CoA => acetoacetyl-CoA + CoA  (cytoplasm)
   Genes: RHTO_00476 or RHTO_02048 or RHTO_02848 or RHTO_07118
   Note: Included by getModelFromHomology

14. hydroxymethylglutaryl CoA synthase, EC 2.3.3.10
   acetoacetyl-CoA + acetyl-CoA + H2O => 3-hydroxy-3-methylglutaryl-CoA + CoA + H+  (cytoplasm)
   Genes: RHTO_02305
   Note: Included by getModelFromHomology

15. acetyl-CoA C-acyltransferase (lauroyl-CoA), EC 2.3.1.16
   3-oxotetradecanoyl-CoA + CoA => acetyl-CoA + lauroyl-CoA  (peroxisome)
   Genes: RHTO_00300 or RHTO_02848 or RHTO_07118
   Note: Included by getModelFromHomology

16. acetyl-CoA C-acyltransferase (octanoyl-CoA), EC 2.3.1.16
   3-oxodecanoyl-CoA + CoA => acetyl-CoA + octanoyl-CoA  (peroxisome)
   Genes: RHTO_00300 or RHTO_02848 or RHTO_07118
   Note: Included by getModelFromHomology

17. acetyl-CoA C-acyltransferase (decanoyl-CoA), EC 2.3.1.16
   3-oxolauroyl-CoA + CoA => acetyl-CoA + decanoyl-CoA  (peroxisome)
   Genes: RHTO_00300 or RHTO_02848 or RHTO_07118
   Note: Included by getModelFromHomology

18. aldehyde dehydrogenase (acetaldehyde, NADP), EC 1.2.1.4
   acetaldehyde + H2O + NADP(+) => acetate + 2 H+ + NADPH  (cytoplasm)
   Genes: RHTO_04310 or RHTO_04425 or RHTO_05838
   Note: Included by getModelFromHomology

19. aldehyde dehydrogenase (acetylaldehyde, NAD), EC 1.2.1.5
   acetaldehyde + H2O + NAD => acetate + 2 H+ + NADH  (mitochondrion)
   Genes: RHTO_02062 or RHTO_04310 or RHTO_04425 or RHTO_05838
   Note: Included by getModelFromHomology

20. aldehyde dehydrogenase (acetylaldehyde, NADP), EC 1.2.1.5
   acetaldehyde + H2O + NADP(+) => acetate + 2 H+ + NADPH  (mitochondrion)
   Genes: RHTO_02062 or RHTO_04310 or RHTO_04425 or RHTO_05838
   Note: Included by getModelFromHomology

21. aldehyde dehydrogenase (indole-3-acetaldehyde, NAD), EC 1.2.1.5
   H2O + indol-3-ylacetaldehyde + NAD => 2 H+ + indole-3-acetate + NADH  (mitochondrion)
   Genes: RHTO_02062 or RHTO_04310 or RHTO_04425 or RHTO_05838
   Note: Included by getModelFromHomology

22. aldehyde dehydrogenase (indole-3-acetaldehyde, NADP), EC 1.2.1.4
   H2O + indol-3-ylacetaldehyde + NADP(+) => 2 H+ + indole-3-acetate + NADPH  (cytoplasm)
   Genes: RHTO_04310 or RHTO_04425 or RHTO_05838
   Note: Included by getModelFromHomology

23. aldehyde dehydrogenase (indole-3-acetaldehyde, NADP), EC 1.2.1.5
   H2O + indol-3-ylacetaldehyde + NADP(+) => 2 H+ + indole-3-acetate + NADPH  (mitochondrion)
   Genes: RHTO_02062 or RHTO_04310 or RHTO_04425 or RHTO_05838
   Note: Included by getModelFromHomology

24. Aminobutyraldehyde dehydrogenase, EC 1.2.1.5
   4-aminobutanal + H2O + NAD => gamma-aminobutyrate + 2 H+ + NADH  (mitochondrion)
   Genes: RHTO_02062 or RHTO_04310 or RHTO_04425 or RHTO_05838
   Note: Included by getModelFromHomology

25. glycine cleavage system, EC 1.4.4.2, 1.8.1.4, 2.1.2.10
   L-glycine + NAD + THF => 5,10-methylenetetrahydrofolate + ammonium + CO2 + NADH  (mitochondrion)
   Genes: RHTO_02808 and RHTO_01709 and RHTO_07893 and RHTO_06925
   Note: Included by getModelFromHomology

26. pyruvate dehydrogenase, EC 1.2.4.1, 1.8.1.4, 2.3.1.12
   CoA + NAD + pyruvate => acetyl-CoA + CO2 + NADH  (mitochondrion)
   Genes: (RHTO_07250 and RHTO_01852 and RHTO_07893 and RHTO_01754 and RHTO_03543) or RHTO_03059
   Note: Included by getModelFromHomology

27. acetyl-CoA C-acetyltransferase, EC 2.3.1.9
   2 acetyl-CoA => acetoacetyl-CoA + CoA  (mitochondrion)
   Genes: RHTO_00476 or RHTO_02048 or RHTO_02848 or RHTO_07118
   Note: Included by getModelFromHomology

28. hydroxymethylglutaryl CoA synthase, EC 2.3.3.10
   acetoacetyl-CoA + acetyl-CoA + H2O => 3-hydroxy-3-methylglutaryl-CoA + CoA + H+  (mitochondrion)
   Genes: RHTO_02305
   Note: Included by getModelFromHomology

29. tetrahydrofolate aminomethyltransferase, EC 1.4.4.2, 1.8.1.4, 2.1.2.10
   5,10-methenyl-THF + H2O => 5-formyltetrahydrofolic acid + H+  (mitochondrion)
   Genes: RHTO_02808 and RHTO_01709 and RHTO_07893 and RHTO_06925
   Note: Included by getModelFromHomology

30. acetyl-CoA C-acyltransferase (acetyl-CoA), EC 2.3.1.16
   CoA + acetoacetyl-CoA => 2 acetyl-CoA  (peroxisome)
   Genes: RHTO_00300 or RHTO_02848 or RHTO_07118
   Note: Included by getModelFromHomology

31. acetyl-CoA C-acyltransferase (butanoyl-CoA), EC 2.3.1.16
   CoA + 3-oxohexanoyl-CoA => acetyl-CoA + butanoyl-CoA  (peroxisome)
   Genes: RHTO_00300 or RHTO_02848 or RHTO_07118
   Note: Included by getModelFromHomology

32. acetyl-CoA C-acyltransferase (hexanoyl-CoA), EC 2.3.1.16
   CoA + 3-oxooctanoyl-CoA => acetyl-CoA + hexanoyl-CoA  (peroxisome)
   Genes: RHTO_00300 or RHTO_02848 or RHTO_07118
   Note: Included by getModelFromHomology

33. acetyl-CoA C-acyltransferase (stearoyl-CoA), EC 2.3.1.16
   CoA + 3-oxoicosanoyl-CoA => acetyl-CoA + stearoyl-CoA  (peroxisome)
   Genes: RHTO_00300 or RHTO_02848 or RHTO_07118
   Note: Included by getModelFromHomology

34. acetyl-CoA C-acyltransferase (icosanoyl-CoA), EC 2.3.1.16
   CoA + 3-oxodocosanoyl-CoA => acetyl-CoA + icosanoyl-CoA  (peroxisome)
   Genes: RHTO_00300 or RHTO_02848 or RHTO_07118
   Note: Included by getModelFromHomology

35. acetyl-CoA C-acyltransferase (docosanoyl-CoA), EC 2.3.1.16
   CoA + 3-oxotetracosanoyl-CoA => acetyl-CoA + docosanoyl-CoA  (peroxisome)
   Genes: RHTO_00300 or RHTO_02848 or RHTO_07118
   Note: Included by getModelFromHomology

36. acetyl-CoA C-acyltransferase (cis-tetradec-7-enoyl-CoA), EC 2.3.1.16
   CoA + 3-oxo-cis-hexadec-9-enoyl-CoA => acetyl-CoA + cis-tetradec-7-enoyl-CoA  (peroxisome)
   Genes: RHTO_00300 or RHTO_02848 or RHTO_07118
   Note: Included by getModelFromHomology

37. acetyl-CoA C-acyltransferase (cis-dodec-5-enoyl-CoA), EC 2.3.1.16
   CoA + 3-oxo-cis-tetradec-7-enoyl-CoA => acetyl-CoA + cis-dodec-5-enoyl-CoA  (peroxisome)
   Genes: RHTO_00300 or RHTO_02848 or RHTO_07118
   Note: Included by getModelFromHomology

38. acetyl-CoA C-acyltransferase (cis-dec-3-enoyl-CoA), EC 2.3.1.16
   CoA + 3-oxo-cis-dodec-5-enoyl-CoA => acetyl-CoA + cis-dec-3-enoyl-CoA  (peroxisome)
   Genes: RHTO_00300 or RHTO_02848 or RHTO_07118
   Note: Included by getModelFromHomology

39. acetyl-CoA C-acyltransferase (cis-hexadec-7-enoyl-CoA), EC 2.3.1.16
   CoA + 3-oxo-cis-octadec-9-enoyl-CoA => acetyl-CoA + cis-hexadec-7-enoyl-CoA  (peroxisome)
   Genes: RHTO_00300 or RHTO_02848 or RHTO_07118
   Note: Included by getModelFromHomology

40. acetyl-CoA C-acyltransferase (cis-tetradec-5-enoyl-CoA), EC 2.3.1.16
   CoA + 3-oxo-cis-hexadec-7-enoyl-CoA => acetyl-CoA + cis-tetradec-5-enoyl-CoA  (peroxisome)
   Genes: RHTO_00300 or RHTO_02848 or RHTO_07118
   Note: Included by getModelFromHomology

41. acetyl-CoA C-acyltransferase (cis-dodec-3-enoyl-CoA), EC 2.3.1.16
   CoA + 3-oxo-cis-tetradec-5-enoyl-CoA => acetyl-CoA + cis-dodec-3-enoyl-CoA  (peroxisome)
   Genes: RHTO_00300 or RHTO_02848 or RHTO_07118
   Note: Included by getModelFromHomology

42. 3-methylcrotonyl-CoA carboxylase, EC 6.4.1.4
   3-methylcrotonyl-CoA + ATP + bicarbonate => 3-methylglutaconyl-CoA + ADP + phosphate  (mitochondrion)
   Genes: RHTO_01350 or RHTO_01732 or RHTO_02628
   Note: Included by getModelFromHomology

43. glycine-cleavage complex (lipoamide), EC 1.4.4.2, 1.8.1.4, 2.1.2.10
   H+ + L-glycine + lipoamide => CO2 + S(8)-aminomethyldihydrolipoamide  (mitochondrion)
   Genes: RHTO_02808 and RHTO_01709 and RHTO_07893 and RHTO_06925
   Note: Included by getModelFromHomology

44. glycine-cleavage system (lipoamide), EC 1.4.4.2, 1.8.1.4, 2.1.2.10
   S(8)-aminomethyldihydrolipoamide + THF => 5,10-methylenetetrahydrofolate + ammonium + dihydrolipoamide  (mitochondrion)
   Genes: RHTO_02808 and RHTO_01709 and RHTO_07893 and RHTO_06925
   Note: Included by getModelFromHomology

45. glycine-cleavage complex (lipoamide), EC 1.2.4.2, 1.4.4.2, 1.8.1.4, 2.1.2.10, 2.3.1.61
   dihydrolipoamide + NAD => H+ + lipoamide + NADH  (mitochondrion)
   Genes: (RHTO_02312 and RHTO_07893 and RHTO_04225) or (RHTO_02312 and RHTO_07893 and RHTO_07860) or (RHTO_02808 and RHTO_01709 and RHTO_07893 and RHTO_06925) or RHTO_07860
   Note: Included by getModelFromHomology

46. oxoglutarate dehydrogenase (lipoamide), EC 1.2.4.2, 1.8.1.4, 2.3.1.61
   2-oxoglutarate + H+ + lipoamide => CO2 + S(8)-succinyldihydrolipoamide  (mitochondrion)
   Genes: (RHTO_02312 and RHTO_07893 and RHTO_04225) or (RHTO_02312 and RHTO_07893 and RHTO_07860) or RHTO_07860
   Note: Included by getModelFromHomology

47. oxoglutarate dehydrogenase (dihydrolipoamide S-succinyltransferase), EC 1.2.4.2, 1.8.1.4, 2.3.1.61
   CoA + S(8)-succinyldihydrolipoamide => dihydrolipoamide + succinyl-CoA  (mitochondrion)
   Genes: (RHTO_02312 and RHTO_07893 and RHTO_04225) or (RHTO_02312 and RHTO_07893 and RHTO_07860) or RHTO_07860
   Note: Included by getModelFromHomology

48. glycine-cleavage complex (lipoylprotein), EC 1.4.4.2, 1.8.1.4, 2.1.2.10
   H+ + L-glycine + lipoylprotein => CO2 + S(8)-aminomethyldihydrolipoylprotein  (mitochondrion)
   Genes: RHTO_02808 and RHTO_01709 and RHTO_07893 and RHTO_06925
   Note: Included by getModelFromHomology

49. glycine-cleavage complex (lipoylprotein), EC 1.4.4.2, 1.8.1.4, 2.1.2.10
   S(8)-aminomethyldihydrolipoylprotein + THF => 5,10-methylenetetrahydrofolate + ammonium + dihydrolipoylprotein  (mitochondrion)
   Genes: RHTO_02808 and RHTO_01709 and RHTO_07893 and RHTO_06925
   Note: Included by getModelFromHomology

50. glycine-cleavage complex (lipoylprotein), EC 1.4.4.2, 1.8.1.4, 2.1.2.10
   dihydrolipoylprotein + NAD => H+ + lipoylprotein + NADH  (mitochondrion)
   Genes: RHTO_02808 and RHTO_01709 and RHTO_07893 and RHTO_06925
   Note: Included by getModelFromHomology

Genes: RHTO_05760, RHTO_08045, RHTO_00202, RHTO_00300, RHTO_02848, RHTO_07118, RHTO_00476, RHTO_02048, RHTO_04310, RHTO_04425, RHTO_05838, RHTO_02062, RHTO_02808, RHTO_01709, RHTO_07893, RHTO_06925, RHTO_02312, RHTO_04225, RHTO_07860, RHTO_02305, RHTO_07250, RHTO_01852, RHTO_01754, RHTO_03543, RHTO_03059, RHTO_01350, RHTO_01732, RHTO_02628